Relations of Homo sapiens HSPA1L in Comparative Toxicogenomics Database, through Pathway Commons
Gene-to-gene relations here were derived automatically, often by joining two papers through a shared chemical. They need not mean that one gene acts on the other.

HSPA1L has its expression controlled by INS [PMID 28628672]; NOG [PMID 27188386].
HSPA1L has its state changed by ALDH2 [PMID 18232660, 25263579]; APP [PMID 17964426, 18232660]; BGN [PMID 18232660, 35234341]; CP [PMID 12572680, 18232660]; OTUB1 [PMID 18232660, 35234341]; SLC7A11 [PMID 18232660, 35234341].
HSPA1L is affected by (-)-epigallocatechin 3-gallate [PMID 18851785]; 3-isobutyl-1-methyl-7H-xanthine [PMID 28628672]; 4,4'-sulfonyldiphenol [PMID 28628672]; 4-hydroxynon-2-enal; Arsenic [PMID 19818359, 25304211]; Arsenic Trioxide [PMID 27829220]; Aurin [PMID 25477506]; CGP 52608 [PMID 28238834]; Copper [PMID 20971185, 24690739, 25167922]; D-penicillamine [PMID 22843330]; Delta(9)-tetrahydrocannabinol [PMID 16039398, 18454173, 30283037]; FREE Fe [PMID 12393473]; Iron [PMID 12393473]; L-BMAA [PMID 29098664]; L-serine [PMID 29098664]; Licochalcone B [PMID 33647349]; N-methyl-4-phenylpyridinium [PMID 24675778]; Rosiglitazone [PMID 20847119]; Silver [PMID 26014281]; Tungsten carbide [PMID 18078969]; Zinc deficiency [PMID 18593933]; acrylamide [PMID 32763439]; aflatoxin B1 [PMID 27153756]; arsenite(3-) [PMID 32406909]; atrazine [PMID 22378314].
HSPA1L is affected by benzo[a]pyrene [PMID 27901495]; bisphenol A [PMID 28582417]; bromoacetate [PMID 19753638]; cadmium atom [PMID 21120746, 31738976]; carbonyl cyanide p-trifluoromethoxyphenylhydrazone [PMID 16039398]; cobalt atom [PMID 18078969]; copper(II) sulfate [PMID 19549813]; crotonaldehyde [PMID 20471460]; deoxynivalenol [PMID 33890134]; dexamethasone [PMID 28628672]; diethyl maleate [PMID 33545341]; disulfiram [PMID 24690739]; dorsomorphin [PMID 27188386]; doxorubicin [PMID 29803840]; formaldehyde [PMID 20655997, 23649840]; gemcitabine [PMID 17039268]; indometacin [PMID 28628672]; isoprenaline [PMID 20003209, 24286936]; ivermectin [PMID 32959892]; methylisothiazolinone [PMID 31629900]; methylmercury chloride [PMID 28001369]; nickel atom [PMID 14575637]; organoselenium compound [PMID 25167922]; oxidonitrogen(1+) [PMID 12393473]; p-chloromercuribenzoic acid [PMID 26272509, 27188386].
HSPA1L is affected by paracetamol [PMID 21420995]; pioglitazone [PMID 20847119]; quercitrin [PMID 25193878]; rotenone [PMID 29331484]; silicon dioxide [PMID 25351596]; sodium arsenite [PMID 16014739, 29301061, 37682722]; styrene [PMID 24086524]; sulforaphane; sunitinib [PMID 31533062]; teriflunomide [PMID 29427785]; tert-butyl hydroperoxide [PMID 20847119]; thapsigargin [PMID 22378314]; thimerosal [PMID 16870260]; thiostrepton [PMID 22321511]; trichostatin A [PMID 14575637]; troglitazone [PMID 19631733, 20847119]; tunicamycin [PMID 22378314]; urethane [PMID 28818685]; valproic acid [PMID 29154799]; zinc pyrithione [PMID 19809895, 21424779]; zinc sulfate [PMID 16330358].
HSPA1L is in a complex with RORA.